Rfxank (regulatory factor X-associated ankyrin-containing protein)
Mus musculus, TRRUST v2

Content: regulatory links found by sentence-based text mining and checked by hand

Targets, direction not stated (8):
- H2-Ab1 (histocompatibility 2, class II antigen A, beta 1): PMID 11258423
- H2-DMa (histocompatibility 2, class II, locus DMa): PMID 11258423
- H2-Aa (histocompatibility 2, class II antigen A, alpha): PMID 11258423
- H2-Oa (histocompatibility 2, O region alpha locus): PMID 11258423
- H2-Ob (histocompatibility 2, O region beta locus): PMID 11258423
- H2-Eb1 (histocompatibility 2, class II antigen E beta): PMID 11258423
- H2-Ea (histocompatibility 2, class II antigen E alpha): PMID 11258423
- H2-DMb1 (histocompatibility 2, class II, locus Mb1): PMID 11258423
